Depression, Estrogens, and Neuroinflammation: A Preclinical Review of Ketamine Treatment for Mood Disorders in Women
Depression, Estrogens, and Neuroinflammation: A Preclinical Review of Ketamine Treatment for Mood Disorders in Women. Collin Gagne, et al. Front Psychiatry. 2021;12:797577. PMC8804176, F3

The glutamate burst hypothesis: a proposed mechanism of action for ketamine. The upper panel shows a glutamatergic synapse tonically inhibited by a GABAergic interneuron with decreased spine density and altered glutamatergic transmission due to stress and depression. The lower panel delineates putative steps for ketamine's antidepressant effect. (1) Ketamine binds to an NMDA receptor on a GABAergic interneuron. (2) This reduces the tonic inhibition of a glutamatergic presynaptic terminal which causes the release of bursts of glutamate. (3) Increased signal transmission leads to upregulation of AMPA receptors, increased depolarization, and influx of Ca2+ through Voltage gated calcium channels. (4) Higher intracellular Ca2+ leads to the release of BDNF which binds to the TrKB receptor. The Akt pathway is activated followed by the mTOR pathway. (5) This leads to the synthesis of synaptic proteins and increased spine density. Created with BioRender.com.

Possible Homo sapiens genes, matched automatically to the figure's text: GRIN1, GRIN2A, GRIN2B, GRIN2C, GRIN2D, GRIN3A, GRIN3B, MUC7, MCOLN1, NTRK2, BDNF, BDNF-AS, AKT1, AKT2, AKT3, MTOR, RPTOR, PSD, PISD, FBXL15, DLG4, GRIA1
